Reaction: N,N''-diacetylchitotriose (MNXM19537) + acetate (MNXM26) = N,N',N''-triacetylchitotriose (MNXM729565) + H2O (WATER)
Mass and charge balanced.

The same reaction in each source database:
- MetaCyc: N,N',N''-triacetylchitotriose + H2O => N,N''-diacetylchitotriose + acetate
- ModelSEED: H2O + chitotriose = Acetate + N,N''-diacetylchitotriose

Names: chitotriose deacetylase; RXN-12679.c; RXN-12679.e
EC numbers: 3.5.1; 3.5.1.-
Source identifiers: MetaCyc RXN-12679, ModelSEED rxn23099, ModelSEED rxn23100
MetaNetX MNXR117691
